holyrine A (cpd23138) in ModelSEED biochemistry

formula C26H25N4O3, charge 1, mass 440.0; SMILES C[C@@H]1O[C@@H](n2c3ccccc3c3c4c(c5c6ccccc6[nH]c5c32)CNC4=O)C[C@@H]([NH3+])[C@H]1O; InChIKey QNQXRLNOOGRQEB-FUJFFIKUSA-O

MetaCyc CPD-11906

Formed in:
- dTDP-L-ristosamine + K-252c <=> H+ + dTDP + holyrine A (rxn21228)
Consumed in:
- O2 + 2 H+ + holyrine A => H2O + holyrine B (rxn21229)
- O2 + holyrine A + Donor-H2 <=> H2O + Acceptor + holyrine B (rxn44187)